Organism: Burkholderia pseudomallei (strain K96243)

Member: 8-amino-7-oxononanoate synthase, gene bioF (BPSL0366), UniProt Q63Y23, EC 2.3.1.47
  6-carboxyhexanoyl-[ACP] + L-alanine + H(+) = (8S)-8-amino-7-oxononanoate + holo-[ACP] + CO2 [RHEA:42288]
  Cofactors: pyridoxal 5'-phosphate
  Evidence for the pathway: by sequence model

Sub-pathway: biotin from 7,8-diaminononanoate
Step 1 of 2: ATP-dependent dethiobiotin synthetase BioD, gene bioD (BPSL0365), UniProt Q63Y24, EC 6.3.3.3
  (7R,8S)-7,8-diammoniononanoate + CO2 + ATP = (4R,5S)-dethiobiotin + ADP + phosphate + 3 H(+) [RHEA:15805]
  Cofactors: Mg(2+)
  Location: Cytoplasm
  Function: Catalyzes a mechanistically unusual reaction, the ATP-dependent insertion of CO2 between the N7 and N8 nitrogen atoms of 7,8-diaminopelargonic acid (DAPA, also called 7,8-diammoniononanoate) to form a ureido ring.
  Evidence for the pathway: by sequence model
Step 2 of 2: Biotin synthase, gene bioB (BPSL0364), UniProt Q63Y25, EC 2.8.1.6
  (4R,5S)-dethiobiotin + (sulfur carrier)-SH + 2 reduced [2Fe-2S]-[ferredoxin] + 2 S-adenosyl-L-methionine = (sulfur carrier)-H + biotin + 2 5'-deoxyadenosine + 2 L-methionine + 2 oxidized [2Fe-2S]-[ferredoxin] [RHEA:22060]
  Cofactors: [4Fe-4S] cluster, [2Fe-2S] cluster
  Evidence for the pathway: by sequence model

Pathway: biotin biosynthesis (cofactor biosynthesis) in Burkholderia pseudomallei (strain K96243).
